Caption: New electron transfer pathway diagrams enable connecting multiple reactions via any electron carrier. This type of diagram provides more information for electron transfer chains than does the typical metabolic pathway diagram, and clearly depicts the direction of the electron flow, the cell-compartment locations where the substrates are transformed, and the optional translocation of protons across membranes.
Paper: The MetaCyc database of metabolic pathways and enzymes and the BioCyc collection of pathway/genome databases. Ron Caspi, et al. Nucleic Acids Res. 2016 Jan 4;44(Database issue):D471-D480. PMC4702838, F1
Pathway figure: New electron transfer pathway diagrams enable connecting multiple reactions via any electron carrier
